Diethylnitrosamine (part 6 of 7)
Mus musculus, Comparative Toxicogenomics Database, MeSH D004052

- [Diethylnitrosamine co-treated with Phenobarbital] results in increased expression of PLS1 mRNA (PMID 24535843)
- RB1 protein inhibits the reaction [Diethylnitrosamine results in increased expression of PLTP mRNA] (PMID 17854601)
- RB1 protein inhibits the reaction [Diethylnitrosamine results in increased expression of PML mRNA] (PMID 17854601)
- RB1 protein inhibits the reaction [Diethylnitrosamine results in increased expression of POLA1 mRNA] (PMID 17854601)
- Diethylnitrosamine promotes the reaction [Carbon Tetrachloride results in decreased expression of POLB mRNA] (PMID 23288052)
- RB1 protein inhibits the reaction [Diethylnitrosamine results in increased expression of POLD1 mRNA] (PMID 17854601)
- [Piperonyl Butoxide co-treated with Diethylnitrosamine] affects the methylation of POLRMT gene (PMID 23968726)
- [2,4,5,2',4',5'-hexachlorobiphenyl co-treated with Diethylnitrosamine] results in increased expression of PON1 protein (PMID 23457121)
- [3,4,5,3',4'-pentachlorobiphenyl co-treated with Diethylnitrosamine] results in increased expression of PON1 protein (PMID 23457121)
- [Diethylnitrosamine co-treated with Phenobarbital] results in increased expression of POR mRNA (PMID 15492232)
- [Diethylnitrosamine co-treated with Piperonyl Butoxide] results in increased expression of POR mRNA (PMID 19690152, 20101389)
- [Piperonyl Butoxide co-treated with Diethylnitrosamine] results in increased expression of POR mRNA (PMID 19690152)
- [Piperonyl Butoxide co-treated with Diethylnitrosamine] affects the methylation of POU2F2 gene (PMID 23968726)
- [Piperonyl Butoxide co-treated with Diethylnitrosamine] affects the methylation of POU5F1 gene (PMID 23968726)
- PPARG protein results in decreased susceptibility to Diethylnitrosamine (PMID 20512989)
- [Diethylnitrosamine co-treated with Phenobarbital] results in decreased expression of PPARGC1B mRNA (PMID 24535843)
- RB1 protein inhibits the reaction [Diethylnitrosamine results in increased expression of PRC1 mRNA] (PMID 17854601)
- RB1 protein inhibits the reaction [Diethylnitrosamine results in increased expression of PRDX4 mRNA] (PMID 17854601)
- RB1 protein inhibits the reaction [Diethylnitrosamine results in increased expression of PRIM1 mRNA] (PMID 17854601)
- Diethylnitrosamine results in increased phosphorylation of and results in increased activity of PRKCA protein (PMID 17942915)
- Diethylnitrosamine results in increased phosphorylation of and results in increased activity of PRKCB protein (PMID 17942915)
- [Carbon Tetrachloride co-treated with Diethylnitrosamine] results in increased expression of PROM1 mRNA (PMID 23288052)
- [Piperonyl Butoxide co-treated with Diethylnitrosamine] affects the methylation of PRPF8 gene (PMID 23968726)
- [Piperonyl Butoxide co-treated with Diethylnitrosamine] affects the methylation of PRRC2B gene (PMID 23968726)
- [2,4,5,2',4',5'-hexachlorobiphenyl co-treated with Diethylnitrosamine] results in increased expression of PRSS1 protein (PMID 23457121)
- [Diethylnitrosamine co-treated with Phenobarbital] results in decreased expression of PSMD9 mRNA (PMID 24535843)
- [Diethylnitrosamine co-treated with Phenobarbital] results in decreased expression of PTBP1 mRNA (PMID 24535843)
- maculosin inhibits the reaction [Diethylnitrosamine results in decreased expression of PTEN protein] (PMID 34726822)
- Quercetin inhibits the reaction [Diethylnitrosamine results in decreased expression of PTEN protein] (PMID 34726822)
- [Diethylnitrosamine co-treated with Phenobarbital] results in decreased expression of PTH1R mRNA (PMID 24535843)
- [Diethylnitrosamine co-treated with Phenobarbital] results in increased expression of PTPN14 mRNA (PMID 24535843)
- [Piperonyl Butoxide co-treated with Diethylnitrosamine] affects the methylation of PTPN21 gene (PMID 23968726)
- [Diethylnitrosamine co-treated with Phenobarbital] results in increased expression of PTTG1 mRNA (PMID 24535843)
- [Piperonyl Butoxide co-treated with Diethylnitrosamine] affects the methylation of R74862 gene (PMID 23968726)
- [Diethylnitrosamine co-treated with Phenobarbital] results in increased expression of RACGAP1 mRNA (PMID 24535843)
- RB1 protein inhibits the reaction [Diethylnitrosamine results in increased expression of RAD21 mRNA] (PMID 17854601)
- [Diethylnitrosamine co-treated with kojic acid co-treated with Ascorbic Acid] results in increased expression of RAD50 mRNA (PMID 17917374)
- [Diethylnitrosamine co-treated with Phenobarbital] results in increased expression of RAD51 mRNA (PMID 24535843)
- RB1 protein inhibits the reaction [Diethylnitrosamine results in increased expression of RAD51 mRNA] (PMID 17854601)
- RB1 protein inhibits the reaction [Diethylnitrosamine results in increased expression of RAD51AP1 mRNA] (PMID 17854601)
- [Troglitazone co-treated with Diethylnitrosamine] results in decreased expression of RAF1 mRNA (PMID 18597072)
- [Diethylnitrosamine co-treated with Phenobarbital] results in decreased expression of RANBP3L mRNA (PMID 24535843)
- [Carbon Tetrachloride co-treated with Diethylnitrosamine] results in decreased expression of RARA mRNA (PMID 26778414)
- [Piperonyl Butoxide co-treated with Diethylnitrosamine] affects the methylation of RASAL3 gene (PMID 23968726)
- [Diethylnitrosamine co-treated with Phenobarbital] results in decreased expression of RASGEF1B mRNA (PMID 24535843)
- RB1 protein affects the reaction [Diethylnitrosamine results in increased expression of RBL1 protein] (PMID 19887370)
- RB1 protein inhibits the reaction [Diethylnitrosamine results in increased expression of RBL1 mRNA] (PMID 17854601)
- RB1 protein inhibits the reaction [Diethylnitrosamine results in increased expression of RBL1 protein] (PMID 17854601)
- RB1 protein inhibits the reaction [Diethylnitrosamine results in increased expression of RFC1 mRNA] (PMID 17854601)
- RB1 protein inhibits the reaction [Diethylnitrosamine results in increased expression of RFC2 mRNA] (PMID 17854601)
- RB1 protein inhibits the reaction [Diethylnitrosamine results in increased expression of RFC5 mRNA] (PMID 17854601)
- RB1 protein inhibits the reaction [Diethylnitrosamine results in increased expression of RPA1 mRNA] (PMID 17854601)
- RB1 protein inhibits the reaction [Diethylnitrosamine results in increased expression of SLK mRNA] (PMID 17854601)
- RB1 protein inhibits the reaction [Diethylnitrosamine results in increased expression of SMC2 mRNA] (PMID 17854601)
- RB1 protein inhibits the reaction [Diethylnitrosamine results in increased expression of SMC4 mRNA] (PMID 17854601)
- RB1 protein inhibits the reaction [Diethylnitrosamine results in increased expression of SMOC2 mRNA] (PMID 17854601)
- RB1 protein inhibits the reaction [Diethylnitrosamine results in increased expression of ST3GAL4 mRNA] (PMID 17854601)
- RB1 protein inhibits the reaction [Diethylnitrosamine results in increased expression of STMN1 mRNA] (PMID 17854601)
- RB1 protein inhibits the reaction [Diethylnitrosamine results in increased expression of TCF19 mRNA] (PMID 17854601)
- RB1 protein inhibits the reaction [Diethylnitrosamine results in increased expression of TFDP1 mRNA] (PMID 17854601)
- RB1 protein inhibits the reaction [Diethylnitrosamine results in increased expression of TIPIN mRNA] (PMID 17854601)
- RB1 protein inhibits the reaction [Diethylnitrosamine results in increased expression of TK1 mRNA] (PMID 17854601)
- RB1 protein inhibits the reaction [Diethylnitrosamine results in increased expression of TMPO mRNA] (PMID 17854601)
- RB1 protein inhibits the reaction [Diethylnitrosamine results in increased expression of TOP2A mRNA] (PMID 17854601)
- RB1 protein inhibits the reaction [Diethylnitrosamine results in increased expression of TOPBP1 mRNA] (PMID 17854601)
- RB1 protein inhibits the reaction [Diethylnitrosamine results in increased expression of TRIP13 mRNA] (PMID 17854601)
- RB1 protein inhibits the reaction [Diethylnitrosamine results in increased expression of TTK mRNA] (PMID 17854601)
- RB1 protein promotes the reaction [Diethylnitrosamine results in decreased expression of TGFB1 mRNA] (PMID 18282651)
- RB1 protein promotes the reaction [Diethylnitrosamine results in increased expression of SERPINE1 mRNA] (PMID 18282651)
- RB1 protein promotes the reaction [Diethylnitrosamine results in increased expression of TGFB3 mRNA] (PMID 18282651)
- RB1 protein results in decreased susceptibility to Diethylnitrosamine (PMID 17854601)
- [Diethylnitrosamine co-treated with Phenobarbital] results in increased expression of RBL1 mRNA (PMID 24535843)
- [Piperonyl Butoxide co-treated with Diethylnitrosamine] affects the methylation of RBMY1A1 gene (PMID 23968726)
- [Diethylnitrosamine co-treated with Phenobarbital] results in increased expression of RBP7 mRNA (PMID 24535843)
- [Diethylnitrosamine co-treated with Phenobarbital] results in increased expression of RDH9 mRNA (PMID 24535843)
- [Diethylnitrosamine co-treated with Phenobarbital] results in decreased expression of RECK mRNA (PMID 24535843)
- Cholecalciferol inhibits the reaction [[Hexachlorobenzene co-treated with Diethylnitrosamine] results in increased expression of RELA protein] (PMID 28634113)
- Cholic Acid promotes the reaction [Diethylnitrosamine results in increased expression of RELA protein] (PMID 27151938)
- Fosinopril inhibits the reaction [Diethylnitrosamine results in increased phosphorylation of RELA protein] (PMID 29859236)
- [Hexachlorobenzene co-treated with Diethylnitrosamine] results in increased expression of RELA protein (PMID 28634113)
- Losartan inhibits the reaction [Diethylnitrosamine results in increased phosphorylation of RELA protein] (PMID 29859236)
- Perindopril inhibits the reaction [Diethylnitrosamine results in increased phosphorylation of RELA protein] (PMID 29859236)
- Sorafenib inhibits the reaction [Diethylnitrosamine results in increased phosphorylation of RELA protein] (PMID 29859236)
- Vitamin D inhibits the reaction [Diethylnitrosamine results in increased expression of RELA protein] (PMID 36442531)
- [Diethylnitrosamine co-treated with Phenobarbital] results in decreased expression of RGS4 mRNA (PMID 24535843)
- [Piperonyl Butoxide co-treated with Diethylnitrosamine] affects the methylation of RHOX9 gene (PMID 23968726)
- [Diethylnitrosamine co-treated with Phenobarbital] results in increased expression of RIAN mRNA (PMID 24535843)
- [Piperonyl Butoxide co-treated with Diethylnitrosamine] affects the methylation of RIN3 gene (PMID 23968726)
- [Piperonyl Butoxide co-treated with Diethylnitrosamine] affects the methylation of RNF123 gene (PMID 23968726)
- [Diethylnitrosamine co-treated with Phenobarbital] results in decreased expression of RPS4L mRNA (PMID 24535843)
- [Diethylnitrosamine co-treated with Phenobarbital] results in increased expression of RRM2 mRNA (PMID 24535843)
- [Diethylnitrosamine co-treated with Phenobarbital] results in decreased expression of RSPO3 mRNA (PMID 24535843)
- [Piperonyl Butoxide co-treated with Diethylnitrosamine] affects the methylation of RTF2 gene (PMID 23968726)
- [Diethylnitrosamine co-treated with Phenobarbital] results in increased expression of RTN4 mRNA (PMID 24535843)
- [Diethylnitrosamine co-treated with Phenobarbital] results in increased expression of S100A11 mRNA (PMID 24535843)
- [Piperonyl Butoxide co-treated with Diethylnitrosamine] affects the methylation of SCAMP4 gene (PMID 23968726)
- [Diethylnitrosamine co-treated with Phenobarbital] results in decreased expression of SCARA3 mRNA (PMID 24535843)
- [Diethylnitrosamine co-treated with Phenobarbital] results in increased expression of SCARA5 mRNA (PMID 24535843)
- [Piperonyl Butoxide co-treated with Diethylnitrosamine] affects the methylation of SCN4A gene (PMID 23968726)
- [Diethylnitrosamine co-treated with Phenobarbital] results in decreased expression of SDS mRNA (PMID 24535843)
- [Diethylnitrosamine co-treated with Phenobarbital] results in decreased expression of SDSL mRNA (PMID 24535843)
- [Diethylnitrosamine co-treated with Phenobarbital] results in increased expression of SECTM1A mRNA (PMID 24535843)
- [2,4,5,2',4',5'-hexachlorobiphenyl co-treated with Diethylnitrosamine] results in increased expression of SELENBP2 protein (PMID 23457121)
- [Diethylnitrosamine co-treated with Phenobarbital] results in increased expression of SEMA3B mRNA (PMID 24535843)
- [Piperonyl Butoxide co-treated with Diethylnitrosamine] affects the methylation of SEMA3B gene (PMID 23968726)
- [3,4,5,3',4'-pentachlorobiphenyl co-treated with 2,4,5,2',4',5'-hexachlorobiphenyl co-treated with Diethylnitrosamine] results in increased expression of SERPINA1A protein (PMID 23457121)
- [Piperonyl Butoxide co-treated with Diethylnitrosamine] affects the methylation of SERPINA3M gene (PMID 23968726)
- [Diethylnitrosamine co-treated with Phenobarbital] results in increased expression of SERPINB6A mRNA (PMID 24535843)
- salvianolic acid B affects the reaction [Diethylnitrosamine affects the expression of SERPINE1 protein] (PMID 33290806)
- salvianolic acid B affects the reaction [SMAD3 protein modified form affects the reaction [Diethylnitrosamine affects the expression of SERPINE1 protein]] (PMID 33290806)
- salvianolic acid B affects the reaction [SMAD3 protein mutant form affects the reaction [Diethylnitrosamine affects the expression of SERPINE1 protein]] (PMID 33290806)
- SMAD3 protein modified form affects the reaction [Diethylnitrosamine affects the expression of SERPINE1 protein] (PMID 33290806)
- [Piperonyl Butoxide co-treated with Diethylnitrosamine] affects the methylation of SESN1 gene (PMID 23968726)
- [3,4,5,3',4'-pentachlorobiphenyl co-treated with 2,4,5,2',4',5'-hexachlorobiphenyl co-treated with Diethylnitrosamine] results in increased expression of SFN protein (PMID 23457121)
- epigallocatechin gallate inhibits the reaction [Diethylnitrosamine results in decreased expression of SFRP1 mRNA] (PMID 27058323)
- epigallocatechin gallate inhibits the reaction [Diethylnitrosamine results in decreased expression of SFRP1 protein] (PMID 27058323)
- theaflavin inhibits the reaction [Diethylnitrosamine results in decreased expression of SFRP1 mRNA] (PMID 27058323)
- theaflavin inhibits the reaction [Diethylnitrosamine results in decreased expression of SFRP1 protein] (PMID 27058323)
- [Piperonyl Butoxide co-treated with Diethylnitrosamine] affects the methylation of SH3D21 gene (PMID 23968726)
- [Diethylnitrosamine co-treated with Phenobarbital] results in increased expression of SIDT1 mRNA (PMID 24535843)
- [Diethylnitrosamine co-treated with Phenobarbital] results in increased expression of SLC10A2 mRNA (PMID 24535843)
- Iron inhibits the reaction [Diethylnitrosamine results in decreased expression of SLC11A2 protein] (PMID 19061943)
- [Piperonyl Butoxide co-treated with Diethylnitrosamine] affects the methylation of SLC13A2 gene (PMID 23968726)
- [Diethylnitrosamine co-treated with Phenobarbital] results in increased expression of SLC13A3 mRNA (PMID 24535843)
- [Diethylnitrosamine co-treated with Phenobarbital] results in increased expression of SLC1A4 mRNA (PMID 24535843)
- [Piperonyl Butoxide co-treated with Diethylnitrosamine] affects the methylation of SLC22A18 gene (PMID 23968726)
- [Piperonyl Butoxide co-treated with Diethylnitrosamine] affects the methylation of SLC24A5 gene (PMID 23968726)
- [Diethylnitrosamine co-treated with Phenobarbital] results in increased expression of SLC25A30 mRNA (PMID 24535843)
- [Piperonyl Butoxide co-treated with Diethylnitrosamine] affects the methylation of SLC26A9 gene (PMID 23968726)
- [Diethylnitrosamine co-treated with Phenobarbital] results in decreased expression of SLC38A3 mRNA (PMID 24535843)
- [Diethylnitrosamine co-treated with Phenobarbital] results in increased expression of SLC39A2 mRNA (PMID 24535843)
- Iron inhibits the reaction [Diethylnitrosamine results in decreased expression of SLC40A1 mRNA] (PMID 19061943)
- Iron inhibits the reaction [Diethylnitrosamine results in decreased expression of SLC40A1 protein] (PMID 19061943)
- [Diethylnitrosamine co-treated with Phenobarbital] results in decreased expression of SLCO2A1 mRNA (PMID 24535843)
- [Diethylnitrosamine co-treated with Phenobarbital] results in increased expression of SLPI mRNA (PMID 24535843)
- salvianolic acid B affects the reaction [Diethylnitrosamine results in decreased expression of SMAD3 protein modified form] (PMID 33290806)
- salvianolic acid B inhibits the reaction [Diethylnitrosamine results in increased phosphorylation of SMAD3 protein] (PMID 33290806)
- salvianolic acid B inhibits the reaction [SMAD3 protein modified form affects the reaction [Diethylnitrosamine results in decreased expression of SMAD3 protein modified form]] (PMID 33290806)
- salvianolic acid B inhibits the reaction [SMAD3 protein modified form affects the reaction [Diethylnitrosamine results in increased phosphorylation of SMAD3 protein]] (PMID 33290806)
- SMAD3 protein modified form affects the reaction [Diethylnitrosamine results in decreased expression of SMAD3 protein modified form] (PMID 33290806)
- SMAD3 protein modified form affects the reaction [Diethylnitrosamine results in increased phosphorylation of SMAD3 protein] (PMID 33290806)
- [Diethylnitrosamine co-treated with Dietary Fats] results in increased expression of SMAD4 protein (PMID 30826251)
- epigallocatechin gallate inhibits the reaction [Diethylnitrosamine results in increased expression of SMO mRNA] (PMID 27058323)
- epigallocatechin gallate inhibits the reaction [Diethylnitrosamine results in increased expression of SMO protein] (PMID 27058323)
- theaflavin inhibits the reaction [Diethylnitrosamine results in increased expression of SMO mRNA] (PMID 27058323)
- theaflavin inhibits the reaction [Diethylnitrosamine results in increased expression of SMO protein] (PMID 27058323)
- [Diethylnitrosamine co-treated with Phenobarbital] results in decreased expression of SNTG2 mRNA (PMID 24535843)
- indoleacetic acid inhibits the reaction [Diethylnitrosamine results in decreased expression of SOD1 mRNA] (PMID 19107877)
- [Diethylnitrosamine co-treated with Phenobarbital] results in increased expression of SPARCL1 mRNA (PMID 24535843)
- [Piperonyl Butoxide co-treated with Diethylnitrosamine] affects the methylation of SPEN gene (PMID 23968726)
- [Diethylnitrosamine co-treated with Phenobarbital] results in increased expression of SPRR1A mRNA (PMID 24535843)
- [Diethylnitrosamine co-treated with Phenobarbital] results in increased expression of SRXN1 mRNA (PMID 24535843)
- [Piperonyl Butoxide co-treated with Diethylnitrosamine] affects the methylation of SSC5D gene (PMID 23968726)
- [Piperonyl Butoxide co-treated with Diethylnitrosamine] affects the methylation of SSTR4 gene (PMID 23968726)
- [Piperonyl Butoxide co-treated with Diethylnitrosamine] affects the methylation of ST6GALNAC6 gene (PMID 23968726)
- [Diethylnitrosamine co-treated with Phenobarbital] results in decreased expression of STEAP2 mRNA (PMID 24535843)
- [Diethylnitrosamine co-treated with kojic acid] results in decreased expression of SULT1E1 mRNA (PMID 17917374)
- [Diethylnitrosamine co-treated with Phenobarbital] results in decreased expression of SULT2A8 mRNA (PMID 24535843)
- [Diethylnitrosamine co-treated with Phenobarbital] results in decreased expression of SULT5A1 mRNA (PMID 24535843)
- [Diethylnitrosamine co-treated with Phenobarbital] results in decreased expression of TAT mRNA (PMID 24535843)
- Diethylnitrosamine inhibits the reaction [Hydrocortisone results in increased activity of TAT protein] (PMID 16267830)
- [Diethylnitrosamine co-treated with Phenobarbital] results in decreased expression of TCF21 mRNA (PMID 24535843)
- [Piperonyl Butoxide co-treated with Diethylnitrosamine] affects the methylation of TENM2 gene (PMID 23968726)
- [Diethylnitrosamine co-treated with Phenobarbital] results in decreased expression of TENT5A mRNA (PMID 24535843)
- [Diethylnitrosamine co-treated with Phenobarbital] results in decreased expression of TENT5C mRNA (PMID 24535843)
- Iron inhibits the reaction [Diethylnitrosamine results in decreased expression of TFR2 protein] (PMID 19061943)
- Iron inhibits the reaction [Diethylnitrosamine results in increased expression of TFRC protein] (PMID 19061943)
- [Hexachlorobenzene co-treated with Diethylnitrosamine co-treated with Cholecalciferol] results in increased expression of TGFA protein (PMID 28634113)
- [Hexachlorobenzene co-treated with Diethylnitrosamine] results in increased expression of TGFA protein (PMID 28634113)
- TGFA protein results in increased susceptibility to Diethylnitrosamine (PMID 12000706)
- [Carbon Tetrachloride co-treated with Diethylnitrosamine] results in increased expression of TGFB1 mRNA (PMID 26778414)
- [Diethylnitrosamine co-treated with Gasoline] results in decreased expression of TGFB1 protein (PMID 8824503)
- Diethylnitrosamine promotes the reaction [TGFB1 protein affects the susceptibility to Dietary Fats] (PMID 30826251)
- Ethinyl Estradiol inhibits the reaction [Diethylnitrosamine results in decreased expression of TGFB1 protein] (PMID 8824503)
- Fosinopril inhibits the reaction [Diethylnitrosamine results in increased expression of TGFB1 protein] (PMID 29859236)
- Losartan inhibits the reaction [Diethylnitrosamine results in increased expression of TGFB1 protein] (PMID 29859236)
- Perindopril inhibits the reaction [Diethylnitrosamine results in increased expression of TGFB1 protein] (PMID 29859236)
- Sorafenib inhibits the reaction [Diethylnitrosamine results in increased expression of TGFB1 protein] (PMID 29859236)
- [Troglitazone co-treated with Diethylnitrosamine] results in increased expression of TGFB1 mRNA (PMID 18597072)
- TGFB2 gene mutant form results in increased susceptibility to Diethylnitrosamine (PMID 11559531)
- TGFB2 gene mutant form results in increased susceptibility to [Diethylnitrosamine co-treated with Phenobarbital] (PMID 11526486)
- [Carbon Tetrachloride co-treated with Diethylnitrosamine] results in increased expression of TGFBR1 mRNA (PMID 26778414)
- [Carbon Tetrachloride co-treated with Diethylnitrosamine] results in increased expression of TGFBR2 mRNA (PMID 26778414)
- [Piperonyl Butoxide co-treated with Diethylnitrosamine] affects the methylation of TH gene (PMID 23968726)
- [Piperonyl Butoxide co-treated with Diethylnitrosamine] affects the methylation of THADA gene (PMID 23968726)
- [Diethylnitrosamine co-treated with Phenobarbital] results in decreased expression of THEM5 mRNA (PMID 24535843)
- [Diethylnitrosamine co-treated with Phenobarbital] results in decreased expression of TIAM2 mRNA (PMID 24535843)
- [Diethylnitrosamine co-treated with Phenobarbital] results in increased expression of TINAG mRNA (PMID 24535843)
- [Diethylnitrosamine co-treated with Phenobarbital] results in increased expression of TMTC4 mRNA (PMID 24535843)
- [Piperonyl Butoxide co-treated with Diethylnitrosamine] affects the methylation of TMX1 gene (PMID 23968726)
- capmatinib inhibits the reaction [Diethylnitrosamine results in increased expression of and results in increased secretion of TNF protein] (PMID 27553677)
- [Carbon Tetrachloride co-treated with Diethylnitrosamine] results in increased expression of TNF mRNA (PMID 26778414)
- [Diethylnitrosamine co-treated with Carbon Tetrachloride] results in increased expression of TNF protein (PMID 38798245)
- Diethylnitrosamine promotes the reaction [Cholic Acid results in increased expression of TNF mRNA] (PMID 27151938)
- Diethylnitrosamine results in increased expression of and results in increased secretion of TNF protein (PMID 27553677)
- eumelanin inhibits the reaction [Diethylnitrosamine results in increased expression of TNF protein] (PMID 36113623)
- Fosinopril inhibits the reaction [Diethylnitrosamine results in increased expression of TNF protein] (PMID 29859236)
- Losartan inhibits the reaction [Diethylnitrosamine results in increased expression of TNF protein] (PMID 29859236)
- Perindopril inhibits the reaction [Diethylnitrosamine results in increased expression of TNF protein] (PMID 29859236)
- Sorafenib inhibits the reaction [Diethylnitrosamine results in increased expression of TNF protein] (PMID 29859236)
- Vitamin D inhibits the reaction [Diethylnitrosamine results in increased expression of TNF protein] (PMID 36442531)
- TNFRSF10B protein results in decreased susceptibility to Diethylnitrosamine (PMID 18079962)
- [Diethylnitrosamine co-treated with Phenobarbital] results in increased expression of TNFRSF19 mRNA (PMID 24535843)
- [Piperonyl Butoxide co-treated with Diethylnitrosamine] affects the methylation of TNFRSF26 gene (PMID 23968726)
- [dicyclanil co-treated with Diethylnitrosamine] results in decreased expression of TNFSF10 mRNA (PMID 17162532)
- [Piperonyl Butoxide co-treated with Diethylnitrosamine] affects the methylation of TNNI2 gene (PMID 23968726)
- TOB1 gene mutant form results in increased susceptibility to Diethylnitrosamine (PMID 12756225)
- [Diethylnitrosamine co-treated with Phenobarbital] results in increased expression of TOP2A mRNA (PMID 24535843)
- [2,4,5,2',4',5'-hexachlorobiphenyl co-treated with Diethylnitrosamine] results in increased expression of TPI1 protein (PMID 23457121)
- [Diethylnitrosamine co-treated with Phenobarbital] results in increased expression of TPM1 mRNA (PMID 24535843)
- Troglitazone promotes the reaction [Diethylnitrosamine results in increased expression of TPM1 mRNA] (PMID 18597072)
- [Diethylnitrosamine co-treated with kojic acid] results in decreased expression of TPST2 mRNA (PMID 17917374)
- [Diethylnitrosamine co-treated with Carbon Tetrachloride] results in decreased expression of TRP53 protein (PMID 38798245)
- [Diethylnitrosamine co-treated with kojic acid co-treated with Ascorbic Acid] results in increased expression of TRP53 mRNA (PMID 17917374)
- [Diethylnitrosamine co-treated with S-allylcysteine] results in increased phosphorylation of TRP53 protein (PMID 31067004)
- Diethylnitrosamine results in increased expression of and results in increased phosphorylation of TRP53 protein (PMID 21167249)
- [Gemcitabine co-treated with olsalazine] inhibits the reaction [[Diethylnitrosamine co-treated with Carbon Tetrachloride] results in decreased expression of TRP53 protein] (PMID 38798245)
